# CALM3-KCNQ2 complex

Organism: Homo sapiens
Source: CORUM
Cell line: HEK293 cells
Purification: two hybrid; coimmunoprecipitation
Reference: PMID 12032157

CaM acts as a mediator in the Ca2+ dependent modulation of KCNQ channels.

Subunits (2):
- CALM3 (calmodulin 3): Calmodulin-3
- KCNQ2 (potassium voltage-gated channel subfamily Q member 2): Potassium voltage-gated channel subfamily KQT member 2

Functions: regulation of potassium ion transmembrane transport
